Equation: 5-hydroxyanthranilate + (E)-caffeoyl-CoA = avenanthramide C + CoA
Left side:
- 5-hydroxyanthranilate: CHEBI:167463; formula C7H6NO3, charge -1; SMILES Nc1ccc(O)cc1C(=O)[O-]
- (E)-caffeoyl-CoA [trans-caffeoyl-CoA(4−)]: CHEBI:87136; formula C30H38N7O19P3S, charge -4; SMILES CC(C)(COP(=O)([O-])OP(=O)([O-])OC[C@H]1O[C@@H](n2cnc3c(N)ncnc32)[C@H](O)[C@@H]1OP(=O)([O-])[O-])[C@@H](O)C(=O)NCCC(=O)NCCSC(=O)/C=C/c1ccc(O)c(O)c1
Right side:
- avenanthramide C [avenanthramide C(1−)]: CHEBI:167577; formula C16H12NO6, charge -1; SMILES O=C(/C=C/c1ccc(O)c(O)c1)Nc1ccc(O)cc1C(=O)[O-]
- CoA [coenzyme A(4−)]: CHEBI:57287; formula C21H32N7O16P3S, charge -4; SMILES CC(C)(COP(=O)([O-])OP(=O)([O-])OC[C@H]1O[C@@H](n2cnc3c(N)ncnc32)[C@H](O)[C@@H]1OP(=O)([O-])[O-])[C@@H](O)C(=O)NCCC(=O)NCCS
Reaction SMILES (left to right): NC1=C(C(=O)[O-])C=C(O)C=C1.CC(C)(COP(=O)([O-])OP(=O)([O-])OC[C@H]1O[C@@H](N2C=NC3=C2N=CN=C3N)[C@H](O)[C@@H]1OP(=O)([O-])[O-])[C@@H](O)C(=O)NCCC(=O)NCCSC(=O)/C=C/C1=CC(O)=C(O)C=C1>>O=C(/C=C/C1=CC(O)=C(O)C=C1)NC1=CC=C(O)C=C1C(=O)[O-].CC(C)(COP(=O)([O-])OP(=O)([O-])OC[C@H]1O[C@@H](N2C=NC3=C2N=CN=C3N)[C@H](O)[C@@H]1OP(=O)([O-])[O-])[C@@H](O)C(=O)NCCC(=O)NCCS
Status: approved, chemically balanced.

Enzymes curated in Swiss-Prot (2 proteins, 1 organisms):
- Avena sativa (Oat): HHT4 (A0A4Y5UJ70; physiological direction left-to-right; experimental; PMID:31394723); HHT1 (Q7XXP3; physiological direction left-to-right; experimental; PMID:31394723)

Literature: PMID:14714871, PMID:31394723

Enzyme classification: EC 2.3.1.302, hydroxycinnamoyl-CoA:5-hydroxyanthranilate N-hydroxycinnamoyltransferase
Cross-references: MetaCyc RXN-21513
Rhea entry RHEA:66936.
